Curated chemical-gene interactions, Comparative Toxicogenomics Database
Organism: Mus musculus

Interactions in context:
- the compound binds to and results in increased activity of CHRM2 protein (PMID 11181912)

Compound: sabcomeline (MeSH C109640)
